MNXR114778: 4'-O-methylnorbelladine,NADPH---hemoprotein reductase:oxygen oxidoreductase (noroxomaritidine-forming)

Reaction: (10bS,4aR)-noroxomaritidine (MNXM162596) + [Oxidized NADPH---hemoprotein reductase] (MNXM729103) + 2 H2O (WATER) = 4'-O-methylnorbelladine (MNXM4996) + [Reduced NADPH---hemoprotein reductase] (MNXM728239) + O2 (MNXM735438)
Not balanced or not checked.
Compounds:
- (10bS,4aR)-noroxomaritidine (MNXM162596; chebi:133996), C16H18NO3, charge 1, SMILES COC1=C(O)C=C2C[NH+]3CC[C@]4(C=CC(=O)C[C@@H]34)C2=C1
- [Oxidized NADPH---hemoprotein reductase] (MNXM729103; keggC:C03161)
- H2O (WATER; mnx:WATER), H2O, charge 0, SMILES [H]O[H]
- 4'-O-methylnorbelladine (MNXM4996; chebi:133993), C16H20NO3, charge 1, SMILES COC1=C(O)C=C(C[NH2+]CCC2=CC=C(O)C=C2)C=C1
- [Reduced NADPH---hemoprotein reductase] (MNXM728239; keggC:C03024)
- O2 (MNXM735438; chebi:15379), O2, charge 0, SMILES O=O
EC numbers: 1.14.19.50 (noroxomaritidine synthase)

The same reaction in each source database:
- KEGG R11483 (4'-O-methylnorbelladine,NADPH---hemoprotein reductase:oxygen oxidoreductase (noroxomaritidine-forming)): 4'-O-Methylnorbelladine + [Reduced NADPH---hemoprotein reductase] + Oxygen <=> (4aR,10bS)-Noroxomaritidine + [Oxidized NADPH---hemoprotein reductase] + 2 H2O
